Regulon: LldR regulon
Species: Brevibacterium linens BL2
Database: RegPrecise 3
Biological process: Lactate utilization
Effector: L-lactate
Regulator family: GntR/Others
Regulator locus tag: BlinB01001218, BlinB01002688
Regulog: LldR - Micrococcineae
Regulator type: Transcription factor
Size: 7 genes in 4 operons
Method: comparative genomics reconstruction; positions are relative to the first gene's start codon

Regulated operons:
- lldP-lldD. Site: AGTGGTCTGACCACA at -42 (score 5.8). Genes: lldP (BlinB01001150): L-lactate permease; lldD (BlinB01001149): L-lactate dehydrogenase (EC 1.1.2.3).
- lldD. Site: TTCGGTCTGCCCAGA at 27 (score 4.1). Genes: lldD (BlinB01002179): L-lactate dehydrogenase (EC 1.1.2.3).
- lldR. Site: TGTGGTCAGACCTTA at -119 (score 4.9). Genes: lldR (BlinB01001218): Lactate-responsive regulator LldR in Actinobacteria, GntR family.
- lldE-lldF-lldG. Site: TAAGGTCTGACCACA at -118 (score 4.9). Genes: lldE (BlinB01001219): L-lactate dehydrogenase, Fe-S oxidoreductase subunit LldE; lldF (BlinB01001220): L-lactate dehydrogenase, Iron-sulfur cluster-binding subunit LldF; lldG (BlinB01001221): L-lactate dehydrogenase, subunit LldG.
